Glycolysis in Globodera rostochiensis (Golden nematode worm) (Heterodera rostochiensis)

Class: Carbohydrate degradation

Sub-pathway: pyruvate from D-glyceraldehyde 3-phosphate
Step 1 of 5: Glyceraldehyde-3-phosphate dehydrogenase 1, gene GPD-1, UniProt O16027, EC 1.2.1.12
  D-glyceraldehyde 3-phosphate + phosphate + NAD(+) = (2R)-3-phospho-glyceroyl phosphate + NADH + H(+) [RHEA:10300]
  Location: Cytoplasm
